Reaction: UDP + Soyasaponin III + H(+) = UDP-alpha-D-galactose + soyasapogenol B 3-O-beta-D-glucuronate
Mass and charge balanced.
Compounds:
- UDP (MNXM1102128; chebi:58223), C9H11N2O12P2, charge -3, SMILES O=C1C=CN([C@@H]2O[C@H](COP(=O)([O-])OP(=O)([O-])[O-])[C@@H](O)[C@H]2O)C(=O)N1
- Soyasaponin III (MNXM1371480; seedM:cpd21106), C42H67O14, charge -1, SMILES CC1(C)C[C@@H](O)[C@]2(C)CC[C@]3(C)C(=CC[C@@H]4[C@@]5(C)CC[C@H](O[C@@H]6O[C@H](C(=O)[O-])[C@@H](O)[C@@H](O)[C@H]6O[C@@H]6O[C@H](CO)[C@H](O)[C@H](O)[C@H]6O)[C@](C)(CO)[C@@H]5CC[C@]43C)[C@@H]2C1
- H(+) (MNXM1; mnx:PROTON), H, charge 1, SMILES [H+]
- UDP-alpha-D-galactose (MNXM1104754; chebi:66914), C15H22N2O17P2, charge -2, SMILES O=C1C=CN([C@@H]2O[C@H](COP(=O)([O-])OP(=O)([O-])O[C@H]3O[C@H](CO)[C@H](O)[C@H](O)[C@H]3O)[C@@H](O)[C@H]2O)C(=O)N1
- soyasapogenol B 3-O-beta-D-glucuronate (MNXM2728; chebi:62441), C36H57O9, charge -1, SMILES CC1(C)C[C@@H](O)[C@]2(C)CC[C@]3(C)C(=CC[C@@H]4[C@@]5(C)CC[C@H](O[C@@H]6O[C@H](C(=O)[O-])[C@@H](O)[C@H](O)[C@H]6O)[C@](C)(CO)[C@@H]5CC[C@]43C)[C@@H]2C1

The same reaction in each source database:
- ModelSEED: UDP-galactose + Soyasapogenol B 3-O-D-glucuronide = UDP + Soyasaponin III
- ModelSEED: UDP-galactose + soyasapogenol B-3-O-beta-glucuronide = UDP + Soyasaponin III
- ModelSEED: soyasapogenol B-3-O-beta-glucuronide + UDP-D-galactopyranose = UDP + Soyasaponin III

Names: UDP-galactose:soyasapogenol B 3-O-glucuronide beta-D-galactosyltransferase; R09753; UDP-alpha-D-galactose:soyasapogenol B 3-O-glucuronide beta-D-galactosyltransferase; GmSGT2 (gene name); RXN-12319.c; UDP-galactose:SBMG-galactosyltransferase; UGT73P2; soyasapogenol B glucuronide galactosyltransferase
EC numbers: 2.4.1.272 (soyasapogenol B glucuronide galactosyltransferase)
Source identifiers: ModelSEED rxn16599, ModelSEED rxn22774, ModelSEED rxn41098
MetaNetX MNXR196275
